Organism: Desulfatibacillum aliphaticivorans

Sub-pathway: AMP from IMP
Step 1 of 2: Adenylosuccinate synthetase, gene purA (Dalk_2837), UniProt B8FB83, EC 6.3.4.4
  IMP + L-aspartate + GTP = N(6)-(1,2-dicarboxyethyl)-AMP + GDP + phosphate + 2 H(+) [RHEA:15753]
  Cofactors: Mg(2+)
  Location: Cytoplasm
  Function: Plays an important role in the de novo pathway of purine nucleotide biosynthesis. Catalyzes the first committed step in the biosynthesis of AMP from IMP.
  Evidence for the pathway: by sequence model

Pathway: AMP biosynthesis via de novo pathway (purine metabolism) in Desulfatibacillum aliphaticivorans.
